Differential regulation of fibrogenic phospho-Smad signaling between HSC during acute liver injury and MFB during chronic liver injury
Differential Regulation of TGF-β/Smad Signaling in Hepatic Stellate Cells between Acute and Chronic Liver Injuries. Katsunori Yoshida, et al. Front Physiol. 2012;3:53. PMC3307138, Figure 2

Differential regulation of fibrogenic phospho-Smad signaling between HSC during acute liver injury and MFB during chronic liver injury. (A) Phospho-Smad signaling involved in tissue repair. TGF-β inhibits HSC growth by down-regulating c-Myc expression by pSmad2C and pSmad3C pathways (left); TGF-β signaling in turn enhances HSC growth and collagen synthesis via the CDK4-dependent pSmad2L/C and pSmad3L/C pathways induced by PDGF signal (right). However, Smad7 induced by pSmad3L/C signal terminates the fibrogenic phospho-Smad signaling. This negative-feedback mechanism of the fibrogenic TGF-β/PDGF signal results in a transient collagen synthesis in the activated HSC, which may thus contribute to tissue repair. (B) Phospho-Smad signaling involved in fibrogenesis. In MFB, PDGF activates JNK, which phosphorylates Smad2L and Smad3L (left). The JNK-mediated Smad3L phosphorylation leads to hetero-complex of Smad3 with Smad4 in the nucleus where the complex stimulates MFB growth by upregulation of c-Myc transcription. After COOH-tail phosphorylation of cytoplasmic pSmad2L by TGF-β signal, pSmad2L/C translocates to the nucleus where it binds to the pSmad3L and Smad4 complex, which then stimulates plasminogen activator inhibitor (PAI)-1 transcription (right). In contrast of Smad7 induction in HSC via pSmad3C pathway, pSmad3L cannot induce Smad7 in MFB (left). Under a low level of Smad7, the fibrogenic phospho-Smad signaling can constitutively promote ECM deposition by MFB, which may eventually develop into accelerated liver fibrosis.

Automatic matches of the figure's words to Homo sapiens gene names (unchecked): MAPK9, TGFB3, CDK4, MAPK8, TGFB2, SERPINE1, MAPK10, MYC, TGFB1, SMAD7
